UDP-alpha-D-galactose biosynthesis (MetaCyc pathway; reactions matched in BKMS-react)

1. UDP-alpha-D-glucose = UDP-alpha-D-galactose
   enzyme: UDP-glucosamine 4-epimerase (EC 5.1.3.16); UDP-glucose 4-epimerase (EC 5.1.3.2) [Homo sapiens GALE; Mus musculus Gale; Saccharomyces cerevisiae S288C GAL10; Escherichia coli K-12 galE; Arabidopsis thaliana UGE1, UGE2, UGE3, UGE4, UGE5; Bacillus subtilis subsp. subtilis str. 168 galE]; UDP-N-acetylglucosamine 4-epimerase (EC 5.1.3.7) [Homo sapiens GALE; Mus musculus Gale; Bacillus subtilis subsp. subtilis str. 168 galE]
   note: natural substrates
   ids: KEGG R00291; MetaCyc UDPGLUCEPIM-RXN; SABIO-RK 70,8974; BRENDA BR195
Gene names in square brackets are Swiss-Prot proteins with that EC number.